Reaction: H(+) + diethyl 2-methyl-3-oxosuccinate + NADPH = diethyl (2R,3R)-2-methyl-3-hydroxysuccinate + NADP(+)
Mass and charge balanced.
Compounds:
- H(+) (MNXM1; mnx:PROTON), H, charge 1, SMILES [H+]
- diethyl 2-methyl-3-oxosuccinate (MNXM487048; chebi:16879), C9H14O5, charge 0, SMILES CCOC(=O)C(=O)C(C)C(=O)OCC
- NADPH (MNXM738702; chebi:57783), C21H26N7O17P3, charge -4, SMILES NC(=O)C1=CN([C@@H]2O[C@H](COP(=O)([O-])OP(=O)([O-])OC[C@H]3O[C@@H](N4C=NC5=C4N=CN=C5N)[C@H](OP(=O)([O-])[O-])[C@@H]3O)[C@@H](O)[C@H]2O)C=CC1
- diethyl (2R,3R)-2-methyl-3-hydroxysuccinate (MNXM3975; chebi:17132), C9H16O5, charge 0, SMILES CCOC(=O)[C@H](C)[C@@H](O)C(=O)OCC
- NADP(+) (MNXM5; chebi:58349), C21H25N7O17P3, charge -3, SMILES NC(=O)C1=CC=C[N+]([C@@H]2O[C@H](COP(=O)([O-])OP(=O)([O-])OC[C@H]3O[C@@H](N4C=NC5=C4N=CN=C5N)[C@H](OP(=O)([O-])[O-])[C@@H]3O)[C@@H](O)[C@H]2O)=C1

The same reaction in each source database:
- KEGG: Diethyl (2R,3R)-2-methyl-3-hydroxysuccinate + NADP+ <=> Diethyl 2-methyl-3-oxosuccinate + NADPH + H+
- MetaCyc: NADP+ + diethyl (2R,3R)-2-methyl-3-hydroxysuccinate = H+ + NADPH + diethyl-2-methyl-3-oxosuccinate
- Rhea: diethyl (2R,3R)-2-methyl-3-hydroxysuccinate + NADP(+) = diethyl 2-methyl-3-oxosuccinate + NADPH + H(+)
- ModelSEED: NADP + Diethyl (2R,3R)-2-methyl-3-hydroxysuccinate = NADPH + H+ + Diethyl oxalpropionate

Names: diethyl-(2R,3R)-2-methyl-3-hydroxysuccinate:NADP+ 3-oxidoreductase; R04387; diethyl 2-methyl-3-oxosuccinate reductase
EC numbers: 1.1.1.229 (diethyl 2-methyl-3-oxosuccinate reductase)
Source identifiers: KEGG R04387, MetaCyc 1.1.1.229-RXN, Rhea 21008, ModelSEED rxn03045
MetaNetX MNXR139275
